Monoxerutin (INN)
KEGG drug D07179

Properties:
- Formula: C29H34O17
- Exact mass: 654.1796
- Mol weight: 654.57

Efficacy:
- Vascular protectant

Classification:
- Anatomical Therapeutic Chemical (ATC) classification > C CARDIOVASCULAR SYSTEM > C05 VASOPROTECTIVES > C05C CAPILLARY STABILIZING AGENTS > C05CA Bioflavonoids > C05CA02 Monoxerutin

Comment:
- Bioflavonoid
- ATC code: C05CA02

Cross-references:
- CAS: 23869-24-1
- PubChem: 51091517
- LigandBox: D07179
- NIKKAJI: J34.317J
